Possible Homo sapiens genes, matched automatically to the figure's text: SLC31A1, GSTP1, ERCC2, ERCC1, XRCC1

Caption: Mechanism of action of Oxaliplatin: L-OHP is transported into the cell by solute carrier family 31 (copper transporter), member 1 (SLC31A1). Inside the cell, L-OHP forms adducts with the DNA, in particular with guanine bases, forming DNA crosslinks that induce apoptosis of the cell. Platinum-DNA adducts can be repaired by the nucleotide-excision repair pathway (NER), which involves several steps and enzyme complexes, including xeroderma pigmentosum, complementation group G (XPG) which interacts with the TFIIH core complex helicase, composed by the excision repair cross-complementation group 2 (ERCC2) and xeroderma pigmentosum group B-complementing protein (XPB), unwinding the damaged DNA strand. This step is followed by an excision step of the damaged DNA fragment catalyzed by the endonuclease complex formed by the excision repair cross-complementation group 1 (ERCC1) and xeroderma pigmentosum, complementation group F (XPF), which is followed by the synthesis of a new DNA strand. Alternatively, platinum-DNA adducts can be repaired by the base-excision repair pathway (BER), in which the last step involves the binding of DNA 5′ and 3′ ends by the participation of X-ray repair cross-complementing 1 (XRCC1) and DNA ligase III (Lig III). Both pathways lead to the elimination of platinum-DNA adducts inhibiting DNA damage driven apoptosis. L-OHP can be directly detoxified by glutathione S-transferase π 1 (GSTP1) into L-OHP-thiol conjugates that are eliminated. Polymorphisms of ERCC1, ERCC2, XRCC1, and GSTP1 coding genes have been associated with L-OHP response []. Several enzyme complexes from the NER and BER pathways are omitted for simplicity. Enzymes are shown as ovals and metabolites as rectangles. Adapted from Marsh et al. []. Created with BioRender.com.
Paper: Epithelial-Mesenchymal Transition and MicroRNAs in Colorectal Cancer Chemoresistance to FOLFOX. Paula I. Escalante, et al. Pharmaceutics. 2021 Jan;13(1):75. PMC7827270, F2
Pathway figure: Action of Oxaliplatin: L-OHP is transported into the cell by solute carrier family 31 (copper transporter), member 1 (SLC31A1)
